# Umbilical vein endothelial cells
Organism: Homo sapiens
Source: UniProt tissue, tissue

Members (22):
1. AGGF1, ANTXR1, ATP7A, CD160, CYP1B1, ECE1, EDNRA, EIF5A, GPR17, IL17RD, KCNIP2, LIPG, MPZL1, PEAR1, PHACTR1, SLC12A6, SYT14P1, TEK, TFPI2, TNS3, ZNF174, ZNF354C